ZNF33B: pathway-derived functional interactions
Reactome functional interaction network. Organism: Homo sapiens.

- ZNF33B is acted on by [expression control] TAL1.